# BAZ2B
Organism: Homo sapiens

Complexes listed under this subunit:
1. BAZ2B x2 [PDB; PDB:4qc3, PDB:4qf3, PDB:4qc1, PDB:6fhq, PDB:6fi1, PDB:7win]